MNXR172649: benzyl alcohol O-benzoyltransferase

Reaction: Cinnamyl benzoate (MNXM1100074) + CoA (MNXM727276) = benzoyl-CoA (MNXM1363941) + cinnamyl alcohol (MNXM1371657)
Not balanced or not checked.
Compounds:
- Cinnamyl benzoate (MNXM1100074; sabiorkM:30725)
- CoA (MNXM727276; chebi:57287), C21H32N7O16P3S, charge -4, SMILES CC(C)(COP(=O)([O-])OP(=O)([O-])OC[C@H]1O[C@@H](N2C=NC3=C2N=CN=C3N)[C@H](O)[C@@H]1OP(=O)([O-])[O-])[C@@H](O)C(=O)NCCC(=O)NCCS
- benzoyl-CoA (MNXM1363941; chebi:57369), C28H36N7O17P3S, charge -4, SMILES CC(C)(COP(=O)([O-])OP(=O)([O-])OC[C@H]1O[C@@H](N2C=NC3=C2N=CN=C3N)[C@H](O)[C@@H]1OP(=O)([O-])[O-])[C@@H](O)C(=O)NCCC(=O)NCCSC(=O)C1=CC=CC=C1
- cinnamyl alcohol (MNXM1371657; chebi:17177), C9H10O, charge 0, SMILES OCC=CC1=CC=CC=C1
EC numbers: 2.3.1.196 (benzyl alcohol O-benzoyltransferase)

The same reaction in each source database:
- SABIO-RK 14830: Benzoyl-CoA + Cinnamyl alcohol = Coenzyme A + Cinnamyl benzoate
